Lipoteichoic acid biosynthesis in Bacillus cytotoxicus (strain DSM 22905 / CIP 110041 / 391-98 / NVH 391-98)

Class: Cell wall biogenesis

Member: D-alanine--D-alanyl carrier protein ligase, gene dltA (Bcer98_1092), UniProt A7GMR0, EC 6.2.1.54
  holo-[D-alanyl-carrier protein] + D-alanine + ATP = D-alanyl-[D-alanyl-carrier protein] + AMP + diphosphate [RHEA:55132]
  Location: Cytoplasm
  Function: Catalyzes the first step in the D-alanylation of lipoteichoic acid (LTA), the activation of D-alanine and its transfer onto the D-alanyl carrier protein (Dcp) DltC. In an ATP-dependent two-step reaction, forms a high energy D-alanyl-AMP intermediate, followed by transfer of the D-alanyl residue as a thiol ester to the phosphopantheinyl prosthetic group of the Dcp. D-alanylation of LTA plays an important role in modulating the properties of the cell wall in Gram-positive bacteria, influencing the net charge of the cell wall.
  Evidence for the pathway: by sequence model
